Reaction: FMNH2 + 6 H(+) + 2 Ferroxamine = FMN + 2 desferrioxamine B + 2 Fe(2+)
Mass and charge balanced.

The same reaction in each source database:
- BiGG: 2 Fe2+ mitochondria + 2 Ferroxamine minus Fe(3) + FMN C17H19N4O9P + 2 H+ = 2 Generic ferrioxamine-Fe-III + Reduced FMN

Names: Ferroxamine reductase

Source identifiers: BiGG FEOXAMR2
MetaNetX MNXR152155
